Pathway figure: E’Jiao on Skeletal Mineralisation, Osteocyte and WNT Signalling Inhibitors in Ovariectomised Rats
Paper: Effects of E’Jiao on Skeletal Mineralisation, Osteocyte and WNT Signalling Inhibitors in Ovariectomised Rats. Kok-Yong Chin, et al. Life (Basel). 2023 Feb;13(2):570. PMC9961805, F1
Text mining of the figure suggests these Homo sapiens genes: LRP6, LRP5, APC, SOST

Caption: The canonical Wnt signalling pathway. The binding of SOST and DKK-1 with LRP receptors prevents proteolysis of β-catenin, thus preventing nuclear translocation of β-catenin and transcription of genes coding for bone formation. Abbreviation: APC, adenomatous polyposis coli; CK1, Casein kinase 1; Dsh, dishevelled proteins; DKK-1, Dickkopf-1; Fz, frizzled proteins; GSK3, glycogen synthase kinase-3; LRP5/6, low-density lipoprotein receptor-related protein; SOST, sclerostin.
